# GCR1 regulon (part 2 of 5)

Organism: Saccharomyces cerevisiae S288c
Source: YEASTRACT+
Targets: 6260 genes: 225 with DNA binding evidence, 6236 with expression evidence, 201 with both
Sign: positive means that the factor raises the gene's expression

OCH1, MIG1, YGL034C, HOP2, AGA2, RPL24A, RPL30, CGR1, SCW11, CWH41, TRP5, PGD1, YGL024W, PIB2, STT3, ALK1, GET1, CKB1, JAC1, ATE1, KAP122, BIL2, PUF4, PDR1, ERG4,
SCL1, MPO1, LEU1, PMA1, BRP1, PMC1, COG7, RPN14, CDH1, ERP6, ERG26, EFM5, SWC4, CUL3, PEX31, TFG2, PRP18, ECT1, STF2, SEC9, NMA2, YGR011W, MCY1, SNU71, MSB2,
EAT1, YGR016W, YGR017W, YGR018C, UGA1, VMA7, DPC29, YGR022C, MTL1, THG1, YGR025W, YGR026W, RPS25A, MSP1, ERV1, POP6, IMO32, GSC2, TIM21, RPL26B, YGR035C, CAX4, ACB1, ORM1, YGR039W,
KSS1, BUD9, MTE1, NQM1, RME1, YGR045C, TAM41, TFC4, UFD1, SCM4, YGR050C, YGR051C, FMP48, MCO32, YGR054W, MUP1, RSC1, LST7, PEF1, SPR3, ERG25, ADE6, COX18, SPT4, YGR064W,
VHT1, GID10, YGR067C, ART5, YGR069W, ROM1, ENV11, UPF3, YGR073C, SMD1, PRP38, MRPL25, PEX8, PAC10, YGR079W, TWF1, SLX9, TOM20, GCD2, MRP13, RPL11B, PIL1, PDC6, CTT1, NNF2,
UTP22, PRP31, DBF2, DRN1, VAS1, RRP46, TPC1, ASK10, ESP1, TEL2, MDR1, PCP1, GTF1, NOP7, SRB5, VMA21, VOA1, YGR107W, CLB1, CLB6, CLD1, YGR111W, SHY1, DAM1, YGR114C,
YGR115C, SPT6, YGR117C, RPS23A, NUP57, COG2, MEP1, YGR122W, YGR122C-A, PPT1, ASN2, VSB1, YGR126W, YGR127W, UTP8, SYF2, YGR130C, FHN1, PHB1, PEX4, CAF130, PRE9, LSB1, YGR137W, TPO2,
YGR139W, CBF2, VPS62, BTN2, SKN1, THI4, ENP2, ECL1, NAT2, RPL24B, GPC1, CCM1, YGR151C, RSR1, YGR153W, GTO1, CYS4, PTI1, CHO2, MTR3, YGR160W, RTS3, TIF4631, GTR2, YGR164W,
MRPS35, TRS65, CLC1, PEX35, PUS6, PSD2, MSM1, YIP1, RBG2, CBP4, ERG1, YGR176W, ATF2, PBP1, OKP1, RNR4, TIM13, YGR182C, QCR9, UBR1, TYS1, TFG1, HGH1, BUB1, CRH1,
YGR190C, HIP1, TDH3, PDX1, XKS1, SKI6, FYV8, SNG1, YPP1, PMT6, ELP2, YGR201C, PCT1, YCH1, ADE3, TDA10, MVB12, CIR1, SER2, TRX2, YGR210C, ZPR1, SLI1, RTA1, RPS0A,
GPI1, CCH1, CRM1, YGR219W, MRPL9, TOS2, HSV2, AZR1, AMA1, YGR226C, DIE2, YGR228W, BNS1, PHB2, NAS6, PHO81, YHB1, MIC26, SPG1, YGR237C, KEL2, PEX21, PFK1, YAP1802, YGR242W,
MPC3, LSC2, SDA1, BRF1, CPD1, SOL4, MGA1, RIE1, NOP19, GCN5, PUP2, ENO1, COQ6, GND2, MTM1, RAD2, YGR259C, TNA1, APL6, BUD32, SAY1, MES1, YGR265W, YGR266W, FOL2,
HUA1, YGR269W, SLH1, EFG1, YGR272C, YGR273C, TAF1, RTT102, RNH70, CAB4, CWC22, SCW4, PXR1, BGL2, UPA1, ERV29, ZUO1, BIO2, IMA1, MAL13, MAL11, YGR290W, YGR291C, MAL12, YGR293C,
PAU12, COS6, YRF1-3, YHL050C, YHL049C, COS8, ARN2, PAU13, PXP3, DFP4, ECM34, YHL042W, YHL041W, ARN1, EFM1, CBP2, YHL037C, MUP3, VMR1, SBP1, RPL8A, GUT1, GOS1, ECM29, OCA5,
WSC4, RIM101, YHL026C, SNF6, RIM4, NPR3, SPO11, AIM17, OPI1, APM2, MCO14, YHL017W, DUR3, RPS20, YLF2, OTU2, YHL012W, PRS3, ETP1, YAP3, YHL008C, STE20, SHU1, YHL005C, MRP4,
LAG1, HSE1, RPL14B, OSH7, QCR10, LEU5, TCD1, NEM1, GPA1, TIM10, STP2, ERG11, SOD2, TDA3, RPL27A, DIA4, VPS29, ARD1, SPO13, YSC84, YSC83, ARG4, DED81, RPS27B, ECM12,
YHR022C, MYO1, MAS2, THR1, RPN1, DAP2, YHI9, SLT2, RRM3, ERC1, YHR033W, NEL1, BRL1, PUT2, RRF1, MSC7, VMA10, BCD1, SRB2, NCP1, DOG2, DOG1, DDE1, INM1, YHK8,
FSH1, YHR049C-A, SMF2, COX6, CIC1, CUP1-1, YHR054C, CUP1-2, RSC30, CPR2, MED6, FYV4, VMA22, GIC1, PAN5, SSZ1, RRP3, SSF1, HTD2, DYS1, RRP4, TRM5, PCL5, ERG7, NOP10,
OSH3, QNS1, PPE1, PTC7, NMD2, YHR078W, IRE1, SAE3, LAM4, LRP1, KSP1, SAM35, STE12, IPI1, NAM8, RTC3, RPF1, GAR1, YNG2, MSR1, HXT4, AHT1, HXT1, YHR095W, HXT5,
PAL2, SFB3, TRA1, GEP4, BIG1, KIC1, SBE22, GRE3, YPT35, TRR2, CDC12, GGA2, CTM1, ERP5, APE4, BZZ1, DMA1, COX23, TOM71, ORC6, SET1, MSH1, LSM12, CIA2, EPT1,
NDT80, YHR125W, ANS1, YHS7, FUR1, ARP1, YHR130C, YHR131C, ECM14, IGO2, NSG1, WSS1, YCK1, SPL2, ARO9, YHR138C, SPS100, YHR139C-A, YHR140W, RPL42B, CHS7, DSE2, RPC10, DCD1, YHR145C,
CRP1, MRPL6, IMP3, SKG6, PEX28, MTC6, SPO12, SPO16, RTT107, LAM1, LIN1, REC104, KEL1, TDA11, PEX18, YAP1801, MPC2, SOL3, DNA2, PRP8, CDC23, THP2, MTG2, DBP8, NMD3,
ATG7, SPC97, ENO2, CTR2, FMO1, ROF1, STB5, YHR180W, SVP26, RGD3, GND1, SSP1, PFS1, KOG1, IKI1, GPI16, PTH1, ERG9, CTF8, LNP1, EGD2, MDM31, NVJ1, UTP9, RIX1,
AIM18, AIM46, RPN10, PPX1, RPS4B, MNL1, SCH9, SKN7, SET5, BAT1, CRG1, YHR210C, FLO5, YHR212C, YHR213W, YHR214W, YHR214W-A, PHO12, IMD2, YHR217C, YHR218W, YHR219W, YIL177C, PAU14, YIL175W,
YIL174W, VTH1, IMA3, CSS1, YIL168W, SDL1, SOA1, YIL165C, NIT1, YIL163C, SUC2, SMU2, POT1, BNR1, AIM20, COA1, UBP7, GUT2, RRD1, VPR1, ESL1, MCM10, MLP2, RPL40A, SLN1,
ATG32, PAN6, NDC80, CCT2, YIL141W, AXL2, REV7, TPM2, TMA108, OM45, VHS2, FLX1, RPL16A, CSM2, FKH1, ASG1, TAO3, MET18, RRT14, STH1, KGD1, AYR1, SIM1, POG1, QDR2,
QDR1, RPI1, RHO3, PRM5, HIS5, NUP159, POR2, SDP1, HOS4, COX5B, HPM1, SEC24, YIL108W, PFK26, MOB1, SLM1, SHQ1, DPH1, YIL102C, XBP1, YIL100W, SGA1, FMC1, BMT5, LYS12,
RSM25, YIL092W, UTP25, ICE2, YIL089W, AVT7, AIM19, YIL086C, KTR7, SDS3, CAB2, AIR1, THS1, RCI37, SEC28, RPN2, SER33, SPO22, HOP1, PCI8, MAM33, SEC6, YIL067C, RNR3, FIS1,
EFM4, YRB2, ARC15, SNP1, YIL060W, YIL059C, YIL058W, RGI2, VHR1, YIL055C, YIL054W, GPP1, RPL34B, MMF1, PCL7, DFG10, NEO1, SYG1, MET30, PIG2, AGE2, CBR1, PKP1, GVP36, APQ12,
TED1, NOT3, PRM2, CST6, CKA1, CAP2, BCY1, YIL032C, ULP2, SSM4, EMA17, YIL028W, EMC5, IRR1, YIL025C, ATG45, YKE4, TIM44, RPB3, HIS6, FAF1, RPL2B, VID28, SNL1, BAR1,
YIL014C-A, MNT3, PDR11, YIL012W, TIR3, DOT5, EST3, FAA3, URM1, NAS2, YIA6, EPS1, BET1, CFD1, INP51, YIL001W, SGN1, MPH1, AIM21, DJP1, IST3, PAN1, EGH1, PRI1, MSL1,
DSN1, STS1, SQT1, GAT4, VLD1, RPR2, YIR016W, MET28, YAP5, FLO11, YIR020C, SEC11, DAL81, INA22, MND2, YVH1, DAL1, DAL4, DCG1, DAL7, DAL3, MGA2, LYS1, NRE1, IRC24,
HYR1, YPS6, YIR040C, PAU15, YIR042C, YIR043C, YIR044C, YJL225C, PAU1, VTH2, IMA4, YJL220W, HXT9, YJL218W, REE1, IMA5, YJL215C, HXT8, YJL213W, OPT1, YJL211C, PEX2, CBP1, NUC1, LAA1,
YJL206C, NCE101, RCY1, PRP21, YJL202C, ECM25, ACO2, MBB1, UBP12, ELO1, YJL195C, CDC6, YJL193W, SOP4, RPS14B, RPS22A, RPL39, BUD19, SWE1, MNN5, ATG36, GON7, MNN11, YJL182C, RBH1,
ATP12, PFD1, ATG27, SWI3, YJL175W, KRE9, RFA3, CPS1, TOH1, ASG7, YJL169W, SET2, ERG20, QCR8, HAL5, TPK1, YJL163C, JJJ2, FMP33, PIR5, HSP150, CIS3, FAR1, YJL156W-A, SSY5,
FBP26, VPS35, INO1, YJL152W, SNA3, YJL150W, DAS1, RPA34, SMT1, IDS2, ROQ1, TIM17, IRC9, YAK1, RPB4, YUR1, TIF2, GLG2, RPS21B, YJL135W, LCB3, MRS3, YJL132W, AIM23, URA2,
TRK1, PBS2, YJL127W-A, SPT10, NIT2, GCD14, LSM1, MTC1, ALB1, RPE1, YJL120W, YJL119C, YJL118W, PHO86, NCA3, ASF1, MDV1, CCT7, GZF3, UTP10, PRM10, YJL107C, IME2, SET4, PAM16,
GSM1, MEF2, GSH1, LSB6, CHS6, SAP185, PHS1, MRPL49, BCK1, YJL028W, YJL027C, RNR2, RRN7, APS3, PET130, YJL022W, BBC1, MPS3, YJL017W, TPH3, YJL015C, CCT3, MAD3, YJL012C-A, VTC4,
RPC17, NOP9, YJL009W, YJL007C, CTK2, CYR1, SYS1, OST1, PRE3, AVT1, MPP10, MRX12, SAG1, APL1, POL31, SUI2, MHO1, TDH2, MET3, SPC1, CAL4, PEX39, TMA22, YJR015W, ILV3,
ESS1, YJR018W, TES1, YJR020W, REC107, LSM8, YJR023C, MDE1, BNA1, RBH2, GEA1, CPR7, RAV1, PET191, RAD26, HUL4, YJR037W, YJR038C, MLO127, URB2, POL32, VPS55, SSC1, TAH11, ANB1,
UTR1, ISY1, OSM1, RAD7, BFA1, KCH1, HIT1, YJR056C, CDC8, APS2, PTK2, CBF1, MNN14, RPA12, CCT5, ARP3, TOR1, YAE1, RFC2, HAM1, LIA1, YJR071W, NPA3, OPI3, MOG1,
HOC1, CDC11, MIR1, BNA2, YJR079W, AIM24, EAF6, ACF4, YJR084W, TMH11, STE18, YJR087W, EMC2, BIR1, GRR1, JSN1, BUD4, FIP1, IME1, RPL43B, SFC1, YJR096W, JJJ3, YJR098C, YUH1,
AIM25, RSM26, VPS25, URA8, SOD1, ADO1, ECM27, LIH1, ABM1, CPA2, YMR1, PXP2, NNF1, RSM7, YJR114W, YJR115W, TDA4, STE24, ILM1, JHD2, DMO1, ATP2, IBA57, RPS5, YJR124C,
ENT3, VPS70, RSF2, YJR128W, EFM3, STR2, MNS1, NMD5, XPT1, SGM1, MCM22, TIM8, TTI2, MET5, IML1, HOM6, HIR3, IPA1, YJR142W, PMT4, MGM101, RPS4A, YJR146W, HMS2, BAT2,
YJR149W, DAN1, DAN4, DAL5, PGU1, YJR154W, AAD10, THI11, YJR157W, HXT16, SOR1, MPH3, COS5, YJR162C, YKL225W, PAU16, YKL223W, YKL222C, MCH2, FRE2, COS9, SRY1, JEN1, URA1, OXP1,
YRA2, DOA1, SAC1, TRP3, STE6, EMC3, ADD66, LOS1, EAP1, TOR2, YKL202W, MNN4, PTK1, PEX1, YKT6, MIA40, MST1, SDS22, ACP1, DPH2, CNB1, HYM1, PXA2, FAT3, MTR2,
ASH1, SPE1, LOT5, FAS1, PRS1, RPL17A, COY1, STE3, YKL177W, LST4, ZRT3, TPO5, SNU114, EBP2, NNK1, MRPL38, YKL169C, KKQ8, MRP49, TPK3, YKL165C-A, MCD4, PIR1, PIR3, YKL162C-A,
YKL162C, KDX1, ELF1, RCN1, APE2, RPS27A, RSM22, SRP102, YKL153W, GPM1, NNR2, MCR1, DBR1, SDH1, YKL147C, AVT3, RPT1, RPC25, LTV1, MRP8, SDH3, TGL1, CTK1, MRPL31, CMC1,
YKL136W, APL2, OCT1, RCI50, RMA1, YKL131W, SHE2, MYO3, PMU1, PGM1, YPK1, RRN3, SSH4, YKL123W, SRP21, DGR2, OAC1, VPH2, YKL118W, SBA1, PRR1, YKL115C, APN1, RAD27, ABF1,
YKL111C, KTI12, HAP4, SLD2, YKL107W, YKL106C-A, AAT1, SEG2, GFA1, APE1, HSL1, YPF1, UTP11, MTC2, YKL097C, CWP2, CWP1, YJU2, YJU3, MBR1, BUD2, YKL091C, CUE2, MIF2, CAB3,
CYT2, SRX1, MDH1, HOT13, YKL083W, RRP14, TEF4, VMA5, SMY1, DHR2, PSG1, MUD2, LHS1, STB6, OSI1, YKL070W, YKL069W, NUP100, YNK1, YKL066W, YET1, MNR2, YKL063C, MSN4, BLI1,
FBA1, MPE1, TOA2, NUP120, TMA19, OAR1, DEF1, MDM35, YKL053W, ASK1, SFK1, LPX2, CSE4, ELM1, ANR2, DCW1, PRI2, MMO1, PHD1, SPC42, VPS24, NFU1, PTM1, RGT1, AIM26,
YKL036C, UGP1, TUL1, YKL033W-A, TTI1, IXR1, YKL031W, YKL030W, MAE1, TFA1, TCD2, GPX1, PAN3, URA6, SKA1, CDC16, MAK11, SPT23, RAM2, MFI2, SWD2, HCS1, PUT3, URB1, ARC19,
PRP40, CCE1, UFD4, MRT4, LAC1, CAP1, SFT1, RPL14A, BYE1, AUR1, MRP17, DID4, MET14, VPS1, PAP1, OSH6, ECM9, YKR005C, MRPL13, MEH1, RSC4, FOX2, TOF2, FPT1, PRY2,
YPT52, YKR015C, MIC60, HEL1, YKR018C, IRS4, VPS51, ALY1, NTR2, RQT4, DBP7, RPC37, GCN3, BCH2, SAP190, SET3, GMH1, SPO14, YKR032W, YKR033C, DAL80, DID2, CAF4, SPC34, KAE1,
GAP1, YKR040C, YKR041W, UTH1, SHB17, UIP5, YKR045C, PLN1, YKR047W, NAP1, FMP46, TRK2, HFL1, MRS4, YSR3, DYN1, RHO4, TRM2, RPS21A, GLG1, TIF1, UTP30, KTR2, TFA2, LAS1,
OAF3, PAM17, CCP1, GPT2, BET3, MET1, YKR070W, DRE2, SIS2, YKR073C, AIM29, YKR075C, ECM4, MSA2, VPS501, TRZ1, MTD1, RPF2, NUP133, DAD2, HBS1, MRPL20, PRP16, OMA1, TVP38,
TGL4, PXL1, SRL3, SRP40, PTR2, RPL40B, MLP1, ESL2, PCK1, UBP11, BAS1, SKG1, FLO10, VBA5, GEX2, YLL067C, YLL066C, YLL065W, PAU18, AYT1, MHT1, GTT2, YLL059C, HSU1, JLP1,
YLL056C, YCT1, YLL054C, YLL053C, AQY2, FRE6, COF1, YBT1, RNP1, RPL8B, FPS1, ATG10, SDH2, VPS13, UBI4, YLL037W, GRC3, RIX7, IRC19, YLL032C, GPI13, RRT7, FRA1, TPO1, ISA1,
HSP104, PAU17, SSA2, POM33, HIF1, SPA2, YLL020C, KNS1, COX19, DPS1, BPT1, EMC6, PUF3, YEH1, SOF1, PSR1, COX17, DRS1, LMO1, MMM1, SPO75, ORC3, SFI1, RTT109, DNM1,
YLR001C, NOC3, CMS1, THI73, SSL1, SSK1, NSE1, PAM18, RLP24, TEN1, YLR012C, GAT3, PPR1, BRE2, PML1, MEU1, POM34, PSR2, YEH2, IRC25, SDO1, IZH3, UBR2, SNF7, SED5,
AAT2, ADE16, RPL15A, YLR030W, YLR031W, RAD5, RSC58, SMF3, MLH2, YLR036C, PAU23, COX12, RIC1, AFB1, YLR041W, NFG1, TRX1, PDC1, STU2, YLR046C, FRE8, RPS0B, MLO50, EMA19, FCF2,
IES3, NRS1, OSW2, SPT8, ERG3, MNL2, SHM2, REX2, FRS1, RPL22A, BUD28, BMT6, PER33, SND2, SPC3, PET309, FYV7, MEF1, XYL2, RGR1, LAM6, RFU1, BUD20, RPL10, YLR076C,
FMP25, BOS1, SIC1, EMP46, EMP70, RAX2, ARP6, SMC4, CSF1, GAA1, ALT1, XDJ1, GEP5, SUL2, NYV1, GIS3, IOC2, KIN2, HRT3, CHA4, ICT1, MIM2, ERG27, APC9, CDC45,
LCL2, SEN2, REA1, REX3, YLR108C, AHP1, CCW12, YLR111W, YLR112W, HOG1, AVL9, CFT2, MSL5, CLF1, TML25, SRN2, YPS1, YPS3, YLR122C, YLR123C, YLR124W, YLR125W, YLR126C, APC2, DCN1,
DIP2, ZRT2, ACE2, USB1, CKI1, PDC5, SLX4, TIS11, NHA1, SLS1, YLR140W, RRN5, PUT1, DPH6, ACF2, RMP1, SPE4, SMD3, PEP3, GID11, YLR149C-A, STM1, PCD1, YLR152C, ACS2,
RNH203, ASP3-1, YLR156W, ASP3-2, ASP3-3, YLR159W, ASP3-4, YLR161W, YLR162W, MAS1, SHH4, PUS5, SEC10, RPS31, UPS2, YLR169W, APS1, YLR171W, DPH5, TAG1, IDP2, CBF5, RFX1, YLR177W, TFS1,
YLR179C, SAM1, VTA1, SWI6, TOS4, YLR184W, RPL37A, EMG1, SKG3, MDL1, ATG26, MMR1, PEX13, HCR1, UPS1, NCW2, NMT1, PWP1, NOP56, YLR198C, PBA1, YKE2, COQ9, YLR202C, MSS51,
QRI5, HMX1, ENT2, HRD3, SEC13, PNP1, CLB4, ATG38, TUB4, CRR1, FRE1, CDC123, CPR6, YLR217W, COA4, MSC3, CCC1, RSA3, UTP13, IFH1, UCC1, YLR225C, BUR2, ADY4, ECM22,
CDC42, YLR230W, BNA5, YLR232W, EST1, TOP3, YLR235C, YLR236C, THI7, FAR10, LIP2, VPS34, CSC1, ARV1, GPN3, MAP1, CDD1, ERF2, IRC20, RCK2, YEF3, SSP120, SYM1, YLR252W, CQD2,
NDL1, YLR255C, HAP1, YLR257W, GSY2, HSP60, LCB5, VPS63, YPT6, TMA7, RED1, NEJ1, PDR8, BOP2, SEC22, YLR269C, DCS1, CMG1, YCS4, PIG1, MCM5, SMD2, DBP9, YSH1, YLR278C,
YLR279W, YLR280C, RSO55, YLR282C, PUT7, ECI1, CTS1, YLR287C, RPS30A, MEC3, GUF1, COQ11, GCD7, SEC72, GSP1, YLR294C, ATP14, YLR296W, YLR297W, YHC1, ECM38, EXG1, HRI1, YLR302C, MET17,
ACO1, STT4, CDA1, CDA2, IMH1, CDC25, YLR311C, ATG39, MRPL15, SPH1, CDC3, NKP2, TAD3, YLR317W, EST2, BUD6, MMS22, SFH1, VPS65, CWC24, PEX30, RPL38, YLR326W, TMA10, NMA1,
REC102, CHS5, JIP3, MID2, RPS25B, YLR334C, NUP2, SGD1, VRP1, YLR338W, YLR339C, RPP0, SPO77, FKS1, GAS2, RPL26A, YLR345W, CIS1, KAP95, DIC1, YLR349W, ORM2, NIT3, LUG1, BUD8,
TAL1, ILV5, ATG33, RSC2, YLR358C, ADE13, VPS38, DCR2, STE11, NMD4, GRX8, YLR365W, YLR366W, RPS22B, MDM30, SSQ1, ROM2, ELO3, VID22, YLR374C, STP3, PSY3, FBP1, SEC61, YLR379W,
CSR1, CTF3, NAM2, SMC6, VAC14, REH1, RPS29A, STE23, CCW14, ART10, ATP10, CST9, COX8, VPS33, AFG2, SKI2, BDF1, YLR400W, DUS3, YLR402W, SFP1, SEI1, RPL31B, GAG1, BLS1,
UTP21, VIP1, CTR3, BER1, INA1, PUN1, YLR415C, YLR416C, CDC73, YLR419W, URA4, RPN13, DCK1, ATG17, SPP382, TUS1, TDA5, MAG2, YLR428C, CRN1, SEN1, ATG23, IMD3, CNA1, TSR2,
ECM30, DIF1, CAR2, LSM3, MRPL4, SEC39, RPS1A, SIR3, ECM7, YLR444C, GMC2, NGK1, VMA6, FPR4, LEU3, SST2, PDP3, YLR456W, NBP1, YLR458W, GAB1, YLR460C, PAU4, YLR462W, YLR463C,
YLR464W, YLR465C, YRF1-4, YML131W, ERO1, COX14, MSC1, RSC9, ERG13, PGA3, TUB3, PHO84, YML122C, GTR1, NDI1, YML119W, NGL3, NAB6, YML116W-A, ATR1, VAN1, TAF8, BUL2, COQ5, ZDS2,
YML108W, PML39, URA5, SEC65, MDM1, NUP188, CAC2, YML101C-A, CUE4, TSL1, YML099W-A, ARG81, TAF13, VPS9, YML096W, RAD10, YML094C-A, GIM5, UTP14, PRE8, RPM2, YML090W, YML089C, UFO1, AIM33,
ALO1, TUB1, YML084W, YML083C, YML082W, ATP18, TDA9, DUS1, CFF1, CPR3, BET5, WAR1, HMG1, FPR3, RPL6A, TCB3, COG8, DAK1, POB3, ITT1, ERV41, SMA2, ORC1, TEM1, RPS1B,
MFT1, PIF1, OGG1, NTE1, HUG1, SML1, YML057C-A, CMP2, IMD4, SPC2, CYB2, YML053C, SUR7, GAL80, AIM32, RSE1, GSF2, YML047W-A, PRM6, PRP39, RRN11, CAT2, VPS71, YMD8, LFT1,
CGI121, AMD1, SRC1, RAD52, NDC1, RCF1, USA1, TSA1, YOX1, RPS18B, YML6, RPS17A, NSE5, APT1, UNG1, CVM2, OST6, YML018C, PSP2, PPZ1, TAF11, TRM9, UBX2, YML012C-A, ERV25,
RAD33, SPT5, YML009W-B, YML009C-A, MRPL39, ERG6, MIN4, YAP1, GIS4, TRM12, GLO1, YML003W, VRL1, YPT7, CDC5, MIX17, AIM34, MVP1, TAF4, PLB2, YMR007W, PLB1, ADI1, ANY1, HXT2,
CLU1, SEC59, YMR013W-A, BUD22, ERG5, SOK2, SPO20, PEX9, STB4, FMS1, MAC1, UBC7, MSS1, MRPL3, CSI1, PEX12, YMR027W, TAP42, FAR8, RSF1, EIS1, YMR031W-A, HOF1, ARP9, RCH1,
IMP2, MIH1, MSN2, CCS1, SUB1, YET2, ARA2, ARG80, MCM1, IOC4, YMR046W-A, NUP116, CSM3, ERB1, FAR3, YMR052C-A, STB2, STV1, BUB2, AAC1, FET3, SEN15, SAM37, RNA14, ARG7,
RIM9, AEP1, KAR5, SOV1, UBX4, AVO2, NAT4, TVP18, ABF2, IRC21, SDD2, RCO1, YMR075C-A, PDS5, VPS20, CTF18, NAM7, ISF1, YMR082C, ADH3, YMR084W, YMR085W, SEG1, YMR086C-A, PDL32,
VBA1, YTA12, YMR090W, NPL6, AIP1, UTP15, CTF13, SNO1, SNZ1, MTG1, ATP25, YMR099C, MUB1, SRT1, LAF1, YMR103C, YPK2, PGM2, YKU80, SPG4, ILV2, MYO5, HFD1, EUC1, MED11,
FOL3, YMR114C, MGR3, ASC1, SPC24, SHH3, ASI1, YMR119W-A, RPL15B, PKR1, EPO1, STO1, DLT1, SAS2, ECM16, POM152, DPI35, RRB1, JLP2, REC114, ERG29, GID8, YMR135W-A, GAT2, PSO2,
CIN4, RIM11, SIP5, YMR141C, RPL13B, RPS16A, FDO1, NDE1, TIF34, LDO45, LDO16, SWP1, YIM2, YIM1, NUP53, YMR153C-A, RIM13, YMR155W, TPP1, AIM36, MRPS8, YMR158C-A, ATG16, CVM1, DNF3,
INP2, MSS11, PAH1, MME1, MLH1, CEP3, ALD3, ALD2, EAR1, HOT1, YMR172C-A, DDR48, YMR173W-A, PAI3, ECM5, MMT1, FPY1, SPT21, CTL1, YMR181C, RGM1, SSO2, ADD37, RTP1, HSC82,
YMR187C, MRPS17, GCV2, SGS1, SPG5, GYL1, MRPL24, YMR193C-A, RPL36A, YMR194C-A, ICY1, YMR196W, VTI1, CIK1, CLN1, ROT1, RAD14, ERG2, TOM40, YMR206W, HFA1, ERG12, YMR209C, MGL2, DML1,
EFR3, CEF1, SCJ1, GAS3, SKY1, GUA1, TRS130, ESC1, ERG8, FSH2, UBP8, MRE11, MRPL44, ORA1, TAF7, MTF1, RRP5, RPS10B, PEP5, FUS2, TRI1, RNH1, RNA1, TAF9, BCH1,
DFG5, RNT1, CUS1, YHM2, RPL20A, ZRC1, ADG3, COA6, YMR245W, FAA4, RKR1, GAD1, GTO3, MLO1, YMR253C, YMR254C, GFD1, COX7, PET111, ROY1, TRM732, TIF11, TPS3, YMR262W, SAP30,
CUE1, YMR265C, RSN1, PPA2, PRP24, TMA23, RRN9, URA10, SCS7, ZDS1, RCE1, BUL1, DSK2, FCP1, PRM15, ATR2, CAT8, GPI12, AEP2, RIT1, YKU70, NGL2, MRPL33, DSS1, HSH155,
ABZ2, HAS1, YMR290W-A, TDA1, GOT1, HER2, JNM1, YMR294W-A, GSR1, LCB1, PRC1, LIP1, DYN3, ADE4, ATM1, YME2, ADH2, UBP15, SCW10, FKS3, YMR306C-A, GAS1, PSE1, ELP6, PRE5,
YMR315W, DIA1, YMR316C-A, YMR316C-B, YMR317W, ADH6, FET4, YMR320W, YMR321C, SNO4, ERR3, YMR324C, PAU19, YMR326C, YRF1-6, YNL337W, COS1, DDI2, SNO2, SNZ2, THI12, AAD14, PEX6, MDJ2, EGT2,
PFA3, FIG4, YNL324W, LEM3, KRE1, VNX1, ABH1, YNL319W, HXT14, PFS2, PHA2, ATP11, DAL82, EMW1, RFA2, SKP2, ZIM17, STB1, KRI1, MCK1, MRPS18, BXI1, YPT11, YNL303W, RPS19B,
RPL18B, TOS6, TRF5, CLA4, MON2, YNL296W, MRX6, RIM21, MSB3, PUS4, MID1, RFC3, PCL1, CAF40, SEC21, CUS2, YNL285W, MRPL10, WSC2, POP3, HCH1, ERG24, PRM1, CAF120, MET2,
YNL276C, BOR1, GOR1, TOF1, SEC2, BNI1, ALP1, BSC4, LYP1, PIK1, YNL266W, IST1, PDR17, YIF1, POL2, ORC5, LTO1, ATX1, DSL1, SIP3, FOL1, GIS2, RTC4, TEX1, MRPL17,
NRD1, RAD50, MPA43, RPA49, CRS1, VPS75, CWC25, SUI1, SLA2, ATG2, ZWF1, NAR1, LAP3, KEX2, YTP1, SIN4, YNL235C, YNL234W, BNI4, CSL4, PDR16, ELA1, URE2, YNL228W, JJJ1,
YNL226W, CNM67, SQS1, ATG4, SSU72, POP1, ADE12, ALG9, MGS1, PPN2, RAP1, PEX17, RRG9, VID27, MRX7, MER1, SSB2, YNL208W, RIO2, RTT106, YNL205C, SPS18, YNL203C, SPS19, PSY2,
NNR1, GCR2, YNL198C, WHI3, SLZ1, YNL195C, YNL194C, YNL193W, CHS1, DUG3, YNL190W, SRP1, KAR1, SWT21, UBP10, MRPL19, YNL184C, NPR1, IPI3, PBR1, RHO5, YNL179C, RPS3, NOP13, YNL174W,
MDG1, APC1, YNL171C, YNL170W, PSD1, FMP41, SKO1, BNI5, YNL165W, IBD2, RIA1, YNL162W-A, RPL42A, CBK1, YGP1, ASI2, PGA1, IGO1, NSG2, CUZ1, YCK2, GIM3, INN1, RPC31, YNL150W,
PGA2, ALF1, LSM7, YNL146W, MFA2, MPF1, YNL143C, MEP2, AAH1, YNL140C, THO2, SRV2, NAM9, EAF7, FPR1, YNL134C, FYV6, KRE33, TOM22, CPT1, NRK1, TEP1, SPC98, ESBP6, NAF1,
NMA111, MRP35, TOM70, YNL120C, NCS2, DCP2, MLS1, YNL115C, YNL114C, RPC19, DBP2, CYB5, NOP15, YNL109W, YNL108C, YAF9, INP52, YNL105W, LEU4, MET4, MIC27, OCA1, RAS2, PHO23, RPS7B,
YNL095C, APP1, YPT53, YNL092W, NST1, RHO2, YNL089C, TOP2, TCB2, SNN1, MKT1, END3, SAL1, PMS1, SWS2, EOS1, TPM1, NIS1, APJ1, MKS1, IMP4, RNH201, LAT1, TOM7, RPL16B,
FKH2, YNL067W-A, RPL9B, SUN4, AQR1, YDJ1, MTQ1, GCD10, NOP2, ARP5, YNL058C, YNL057W, OCA2, POR1, VAC7, MSG5, COX5A, COG5, SNI445, SFB2, ALG11, SLM2, YNL046W, LAP2, YIP3,
YNL043C, BOP3, COG6, YNL040W, BDP1, GPI15, IDH1, NCE103, BCL1, YNL034W, YNL033W, SIW14, HHT2, HHF2, KTR5, YNL028W, CRZ1, SAM50, SSN8, EFM6, FAP1, RCM1, HDA1, ARK1, YNL019C,
YNL018C, YNL017C, PUB1, PBI2, HEF3, YNL013C, SPO1, YNL011C, PYP1, IDP3, ASI3, SIS1, LST8, MRP7, HRB1, PET8, RLP7, DOM34, CIT1, YNR001W-A, ATO2, RPC34, SWM2, YNR005C, VPS27,
ATG3, LRO1, NRM1, CSE2, PRP2, URK1, PHO91, YNR014W, SMM1, TIM23, RCF2, ARE2, ATP23, YNR021W, MRPL50, SNF12, MPP6, YNR025C, SEC12, BUD17, CPR8, ZNG1, ALG12, SSK2, PPG1,
HUB1, ABZ1, SOL1, EGO4, ARC35, MRPS12, RSM19, DBP6, ZRG17, MRX15, COQ2, YNR042W, MVD1, PET494, TRM112, FPK1, YNR048W, MSO1, BRE5, POP2, ESF2, HOL1, BIO5, BIO4, BIO3,
MNT4, FRE4, YNR061C, PUL3, PUL4, YNR064C, YNR065C, YNR066C, DSE4, YNR068C, BSC5, PDR18, YNR071C, HXT17, MAN2, AIF1, COS10, PAU6, YNR077C, YOL166C, AAD15, BDS1, YOL163W, YOL162W, PAU20,
YOL160W, YOL159C-A, CSS3, ENB1, IMA2, HXT11, HPF1, ZPS1, YOL153C, FRE7, GRE2, YOL150C, DCP1, SPT20, PEX11, PSF3, CTR9, NOP8, RIB4, RRP40, PPM2, ARG8, CDC33, RTC1, BSC6,
PFK27, MED7, YOL134C, HRT1, GAS4, YOL131W, ALR1, VPS68, YGK3, RPL25, MDH2, TRM13, TRM11, HRP1, SMF1, RPS19A, RPL18A, MCH4, RRI2, MSN1, PAP2, PTH4, SKM1, MSB4, MDY2,
SHR5, ZEO1, YOL107W, YOL106W, WSC3, NDJ1, ITR2, TPT1, IZH4, PKH2, YOL099C, SDD3, WRS1, COQ3, HMI1, RFC4, TRM10, MSH2, HAL9, MPD2, DUF1, MHF1, PHM7, ATG34, ATG19,
IRA2, REX4, YOL079W, AVO1, ATP19, BRX1, MDM20, YOL075C, DSC2, THP1, SDH5, NBA1, NUF2, HST1, RTG1, RIB2, INP54, MET22, CRT10, APM4, PRS5, MAM3, GPD2, ARG1, YOL057W,
GPM3, THI20, PSH1, AIM39, DDR2, SPE2, GAL11, YOL050C, GSH2, RRT8, LDS2, YOL046C, PSK2, PEX15, NTG2, NGL1, NOP12, RPS15, RPP2A, PRE6, YOL037C, YOL036W, YOL035C, MSE1, SIL1,
GAS5, YOL029C, YAP7, MDM38, MIM1, LAG2, YOL024W, IFM1, TSR4, DIS3, TAT2, TOS7, TLG2, ESC8, CMK2, IRC10, YOL014W, YOL013W-A, HRD1, HTZ1, PLB3, RCL1, MDM12, COQ10, CSI2,
TOP1, RPB11, SIN3, PFA4, IZH2, PHO80, ALG6, YSP3, UTP23, DNL4, TSR3, SGT2, SLG1, YOR008C-A, YOR008W-B, TIR4, TIR2, AUS1, YOR012W, YOR013W, RTS1, YOR015W, ERP4, PET127, ROD1,
YOR019W, HSP10, SFM1, DDL1, AHC1, YOR024W, HST3, BUB3, STI1, CIN5, YOR029W, DFG16, CRS5, HMS1, EXO1, AKR2, SHE4, PEP12, CYC2, HIR2, CKB2, GLO4, YOR041C, CUE5, WHI2,
IRC23, TOM6, DBP5, STD1, RAT1, YOR050C, ETT1, TMC1, YOR053W, VHS3, YOR055W, NOB1, SGT1, ASE1, LPL1, SLD7, CKA2, YOR062C, RPL3, YNG1, CYT1, MSA1, ALG8, VPS5, VAM10,
GYP1, NRT1, YOR072W, SGO1, CDC21, UFE1, SKI7, RTS2, BUD21, ATX2, DIA2, TGL5, YOR082C, WHI5, LPX1, OST3, TCB1, YVC1, VPS21, PTC5, TMA46, ECM3, CMR2, ARF3, RKI1,
RPS7A, YOR097C, NUP1, KTR1, CRC1, RAS1, YOR102W, OST2, PIN2, YOR105W, VAM3, RGS2, LEU9, INP53, TFC7, YOR111W, CEX1, AZF1, CIM1, TRS33, RPO31, RPT5, RTC5, RIO1, GCY1,
YOR121C, PFY1, LEO1, UBP2, CAT5, IAH1, RGA1, ADE2, AFI1, ORT1, YOR131C, VPS17, EFT1, BAG7, IRC14, IDH2, SIA1, RUP1, YOR139C, SFL1, ARP8, LSC1, THI80, ELG1, PNO1,
YOR146W, MDM32, SPP2, SMP3, MRPL23, RPB2, PDR5, SLP1, ISN1, NFI1, PUP1, PET123, SME1, MTR10, PNS1, YRR1, DDP1, GET4, SEY1, SWT1, RPS28A, GLN4, YOR169C, YOR170W, LCB4,
YRM1, DCS2, MED4, ALE1, HEM15, MPC54, GAC1, SYC1, DCI1, LAS17, RPS30B, FYV12, SER1, GSP2, YOR186W, TUF1, MSB1, IES4, SPR1, ULS1, THI72, PEX27, TOA1, SLK19, LIP5,
MCA1, BFR1, YOR199W, YOR200W, MRM1, HIS3, YOR203W, DED1, GEP3, NOC2, RET1, NPT1, RPB10, MGM1, STE4, SAS5, SPR2, AIM41, RFC1, YOR218C, STE13, RCN2, MCT1, ODC2, RPB8,
YOR225W, ISU2, HER1, MCP1, WTM2, WTM1, MKK1, MGE1, KIN4, RPL33B, IRC13, DFR1, HES1, YOR238W, ABP140, MET7, SSP2, PUS7, DGA1, ENV9, SRL1, YOR248W, APC5, CLP1, TUM1,
TMA16, NAT5, SEC63, OSW1, TRE2, CDC31, HNT3, RPT4, GCD1, RPN8, GPN2, YOR263C, DSE3, RBL2, PNT1, HRK1, YOR268C, PAC1, VPH1, FSF1, YTM1, TPO4, MOD5, RIM20, CAF20,
YOR277C, HEM4, RFM1, FSH3, PLP2, YOR282W, YOR283W, HUA2, RDL2, RRP36, MPD1, YOR289W, SNF2, YPK9, YOR292C, RPS10A, RRS1, UAF30, YOR296W, TIM18, MUM3, MBF1, BUD7, YOR300W, RAX1,
YOR302W, CPA1, ISW2, BIL1, RRG7, MCH5, SLY41, SNU66, YOR309C, NOP58, DGK1, RPL20B, SPS4, YOR314W, YOR314W-A, SFG1, COT1, FAA1, YOR318C, HSH49, GNT1, PMT3, LDB19, PRO2, FRT1,
YOR325W, MYO2, SNC2, PDR10, SCD5, VMA4, YOR333C, MRS2, ALA1, KRE5, TEA1, YOR338W, UBC11, RPA43, RPA190, YOR342C, YOR343C, TYE7, YOR345C, REV1, PYK2, PUT4, CIN1, MNE1, MEK1,
TFB6, SOG2, MSC6, GDS1, CIR2, SNX3, VTS1, PDE2, PRT1, PRE10, PIP2, YOR364W, YOR365C, YOR366W, SCP1, RAD17, RPS12, MRS6, GPB1, NDD1, NUD1, ALD4, GDH1, YOR376W, ATF1,
AMF1, YOR379C, RDR1, FRE3, FIT2, FIT3, FRE5, YOR385W, PHR1, YOR387C, FDH1, YOR389W, FEX1, HSP33, YOR392W, ERR1, PAU21, YRF1-7, PAU22, ERR2, HSP32, FEX2, YPL278C, YPL277C, SAM3,
SAM4, PBI1, ATP15, MDL2, KAR9, PLC1, ACM1, DIM1, DIP5, YPL264C, KEL3, FUM1, YPL261C, CUB1, APM1, THI21, YPL257W, CLN2, BBP1, HFI1, VIK1, YAH1, YPL251W, ATG41, RPL36B,
GYP5, GAL4, YPL247C, RBD2, YPL245W, HUT1, SRP68, IQG1, CIN2, HSP82, YAR1, YPL238C, SUI3, ENV7, RVB2, VMA11, NSL1, SSO1, FAS2, USV1, YPL229W, CET1, ALG5, NEW1, CHP1,
MMT2, FMP40, FLC1, RPL1A, PCL8, SAR1, BMS1, YPL216W, CBP3, THI6, LEA1, PUS1, NIP7, SRP72, IPL1, RKM1, TYW1, PGC1, YPL205C, TPK2, YIG1, CSM4, ETL1, RPL7B, OXR1,
APL5, DDC1, RSA1, PRM3, MIY2, NAB3, GUP2, POS5, MF(ALPHA)1, UIP4, YPL185W, MRN1, RTC6, RTT10, YPL182C, CTI6, TCO89, PPQ1, CBC2, CUP9, TRE1, SPT14, NIP100, MRPL40, COX10,
OYE3, DAP1, MEX67, MRX4, REV3, ATG29, SET6, MLH3, SVS1, YPL162C, BEM4, CDC60, PET20, AIM44, TGS1, PRM4, KIP2, PEP4, RAD53, RRD2, PRP46, YPL150W, ATG5, PPT2, PXA1,
NOP53, KES1, POC4, RPL33A, YPL142C, FRK1, MKK2, UME1, SPP1, GIP3, YPL136W, ISU1, ODC1, RDS2, COX11, RPL5, SPO19, TBF1, HHO1, NAN1, KAP120, SPC29, RNY1, TFB2, MEI5,
VPS30, DBP1, MRP51, IDI1, HOS3, BEM3, YPL114W, YPL113C, PEX25, CAR1, GDE1, CQD1, YPL108W, DPC25, SSE1, SYH1, MSD1, FMP30, YPL102C, ELP4, ATG21, INA17, MGR2, MSY1, PNG1,
EEB1, SEC62, NOG1, SSU1, GLR1, RPS6A, RLM1, YPL088W, YDC1, ELP3, SEC16, BRO1, SEN54, MOT1, RPS9A, YPL080C, RPL21B, ATP4, YPL077C, GPI2, GCR1, YTA6, YPL073C, UBP16, YPL071C,
MUK1, BTS1, YPL068C, HTC1, RGL1, VPS28, CWC27, TIM50, YPL062W, ALD6, MFM1, GRX5, PDR12, SUR1, LCL1, LGE1, LEE1, KTR6, OAZ1, ARL3, MNN9, DIG1, CAM1, SGF11, ELC1,
VPS16, YPL044C, NOP4, SSN3, MRX11, YPL039W, MET31, EGD1, PMA2, YPL035C, YFS1, SRL4, SVL3, PHO85, TRM44, SUV3, ERG10, SMA1, SKS1, YPL025C, RMI1, MET12, RAD1, ECM23, VTC3,
CTF19, SWI1, HST2, CIP1, MRPS16, RRP12, TAF3, RET3, RQC2, CHL1, TFC8, NCR1, AEP3, LSP1, ULA1, SNF8, HAT1, CIT3, PDH1, YPR002C-A, YPR003C, AIM45, HAL1, ICL2, REC8,
HAA1, SUT2, RPA135, MRX21, YPR012W, CMR3, YPR014C, YPR015C, TIF6, YPR016W-A, DSS4, RLF2, MCM4, ATP20, AGC1, SDD4, EAF3, YME1, CCL1, ATH1, YPR027C, YOP1, APL4, CSR2, NTO1,
SRO7, HTS1, ARP7, GLN1, VMA13, ERV2, IRC16, YPR039W, TIP41, TIF5, PUF2, RPL43A, YPR044C, THP3, MCM16, MSF1, TAH18, ATG11, YPR050C, MAK3, NHP6A, YPR053C, SMK1, SEC8, TFB4,
BRR1, YMC1, YPR059C, ARO7, JID1, FCY1, YPR063C, YPR064W, ROX1, UBA3, ISA2, HOS1, SPE3, MED1, YPR071W, NOT5, LTP1, TKL1, YPR074W-A, OPY2, YPR076W, YPR077C, YPR078C, MRL1, TEF1,
GRS2, DIB1, MDM36, YPR084W, ASA1, SUA7, SRP54, YPR089W, YPR090W, NVJ2, YPR092W, ASR1, RDS3, SYT1, YPR096C, TMH18, YPR099C, MRPL51, SNT309, RPL11A, PRE2, FHL1, COG4, ISR1, YTH1,
RPN7, GLD1, DBF20, MRD1, PIS1, ALE2, RGC1, RRG8, HOB2, MRI1, CLB2, CLB5, THI22, AXL1, YPR123C, CTR1, YLH47, YPR126C, YPR127W, ANT1, SCD6, YPR130C, NAT3, RPS23B, SPN1,
TOM5, CTF4, YPR136C, RRP9, LOA1, TAZ1, KAR3, YPR142C, RRP15, NOC4, ASN1, YPR146C, YPR147C, YPR148C, NCE102, YPR150W, SUE1, URN1, MAY24, PIN3, NCA2, TPO3, TDA6, CUR1, KRE6,
GPH1, SGV1, ORC4, TIF3, MMS1, MRP2, MET16, NUT2, JIP5, YPR170C, BSP1, YPR172W, VPS4, CSA1, DPB2, BET2, YPR177C, PRP4, HDA3, AOS1, SEC23, SMX3, DPM1, GDB1, ATG13,
PZF1, RPO26, MLC2, SKI3, RPC82, QCR2, AQY1, HPA2, OPT2, YPR195C, YPR196W, YPR197C, SGE1, ARR1, ARR3, YPR202W, YPR203W, Q0010, Q0017, COX1, AI1, AI2, AI3, AI5_BETA, ATP8,
ATP6, COB, BI2, BI3, BI4, OLI1, VAR1, SCEI, Q0182, COX2, Q0255, COX3, Q0297, GDH3, BDH2, BDH1, ECM1, CNE1, YAL056C-A, GPB2, PEX22, ACS1, FLC2, OAF1, AIM2,
GEM1, SPC72, BOL3, YAL045C, BOL1, GCV3, PTA1, YAL042C-A, ERV46, CDC24, CLN3, CYC3, CDC19, YAL037W, RBG1, FUN12, YAL034C-B, MTW1, FUN19, POP5, PRP45, GIP4, SNC1, MYO4, FRT2,
SAW1, DRS2, MAK16, LTE1, PMT2, FUN26, CCR4, ATS1, FUN30, LDS1, PSK1, TPD3, NTG1, SYN8, DEP1, CYS3, SWC3, MDM10, SPO7, FUN14, ERP2, SSA1, YAL004W, EFB1, VPS8,
TFC3, NUP60, ERP1, SWD1, RFA1, SEN34, BUD14, ADE1, KIN3, CDC15, PAU7, KTD1, DFP2, YAR030C, PRM9, MST28, YAT1, SWH1, OSH1, YAR047C, FLO1, YAR053W, YAR060C, YAR061W, YAR062W,
YAR064W, YAR066W, YAR068W, YAR069C, YAR070C, PHO11, IMD1, YAR075W, YBL113C, YBL112C, YBL111C, YBL109W, PAU9, YBL108W, YBL107W-A, SRO77, PKC1, SEA4, RTG3, SFT2, ECM21, YBL100C, ATP1, YBL096C, MRX3,
YBL094C, ROX3, RPL32, SCS22, MAP2, MRP21, AVT5, TEL1, RPL23A, HOI1, BOI1, CDC27, YBL083C, ALG3, YBL081W, PET112, NUP170, ATG8, ILS1, SSA3, YBL073W, RPS8A, KTI11, YBL071C, YBL070C,
PRS4, UBP13, SEF1, YBL065W, PRX1, KIP1, YBL062W, SKT5, YEL1, CMC2, IAI11, SHP1, PTH2, PTC3, YBL055C, TOD6, YBL053W, SAS3, SEC17, MOH1, RRT1, EDE1, PSY4, COR1, YBL044W,
ECM13, FUI1, PRE7, MRPL16, APL3, YBL036C, POL12, STU1, RIB1, HEK2, SHE1, PET9, YBL029C-A, YBL029W, YBL028C, RPL19B, LSM2, RRN10, MCM2, PIM1, HAP3, RFT1, APN2, POP8, PEP1,
FUS3, ACH1, RRN6, FMT1, YBL012C, SCT1, LAA2, ALK2, HIR1, SLA1, LDB7, PDR3, UTP20, HTA2, HTB2, ECM15, NTH2, RER2, COQ1, GPI18, UGA2, DSF2, FLR1, IPP1, YBR012C,
YBR013C, GRX7, CPP1, KAP104, GAL7, GAL10, GAL1, FUR4, POA1, CHS3, SCO2, OLA1, ETR1, YBR027C, YPK3, CDS1, RKM3, RPL4A, YBR032W, EDS1, HMT1, PDX3, CSG2, SCO1, CHS2,
ATP3, FIG1, FAT1, CST26, QDR3, TCM62, GIP1, ZTA1, FMP23, RPS11B, REB1, REG2, YBR051W, RFS1, YBR053C, YRO2, PRP6, MRX18, MUM2, UBP14, TSC3, AKL1, ORC2, TRM7, YBR062C,
CNM1, YBR064W, ECM2, NRG2, TIP1, BAP2, TAT1, ALG14, YBR071W, HSP26, RDH54, PFF1, YBR075W, ECM8, SLM4, ECM33, RPG1, SEC18, SPT7, UBC4, TEC1, MIS1, RPL19A, AAC3, YBR085C-A,
IST2, RFC5, POL30, KHA1, TOK1, SRS2, GWT1, DPB11, SIP4, ARG3, TRL1, YJL086C, EXO70, ALY2, TAX4, IML2, ARP4, SCP160, PRY1, PRY3, ICS3, NET1, APQ13, SMC3, JEM1,
PSF2, ARG2, YJL070C, UTP18, YJL068C, YJL067W, MPM1, DLS1, YJL064W, MRPL8, COA3, LAS21, NUP82, BNA3, BIT61, IKS1, ZAP1, LOG1, TIM54, PEP8, YJL052C-A, TDH1, IRC8, MTR4, CHM7,
UBX6, RTT101, AIM22, SDH9, GYP6, YJL043W, MHP1, NSP1, NUP192, LOH1, IRC18, SNX4, TAD2, KAR2, HCA4, YJL032W, MAD2, VPS53, ECM19, NFT1, YKR104W, YLL017W, SDC25, YPL276W, FDH2,
YPR204W, YBR219C, CSH1, LYS20, YEL076C, IMP21, YEL076C-A, YER053C-A, YIL171W, YIL082W-A, LYS21, GIP2, HXT12, MIP6, YRF1-8, AAP1, YCL022C, YIL082W, YKR035C, YLL047W, YLL044W, YLR434C

Microarray analysis - WT vs TF Deletion (indirect evidence; Barbara 2007, PMID 17124610). Strain BY263. Condition: Cultures grown to early logarithmic phase in YEP containing 3% glucose. Transcription factor gene deletion. Genes negatively regulated (6149):
PAU8, SEO1, YAL066W, YAL065C, YAL064W-B, TDA8, YAL064W, FLO9, YBR089W, NHP6B, YBR090C, TIM12, PHO3, PHO5, PBY1, RXT2, YBR096W, VPS15, MMS4, YBR099C, FES1, EXO84, SIF2, YBR103C-A, YMC2,
VID24, SND3, IML3, AIM3, CMD1, ALG1, YSA1, CYC8, YBR113W, RAD16, LYS2, YBR116C, TKL2, TEF2, CBP6, GRS1, MRPL36, TFC1, YBR124W, PTC4, TPS1, VMA2, ATG14, OPY1, SHE3,
CCZ1, AGP2, HSL7, YBR134W, CKS1, MEC1, YBR137W, YBR138C, ATG42, IRA1, BMT2, MAK5, SUP45, YBR144C, ADH5, MRPS9, RTC2, YSW1, ARA1, TBS1, APD1, SPP381, RIB7, RPB5, CNS1,
SLI15, ICS2, AMN1, IFA38, CDC28, TOS1, YSY6, EXO5, ARL1, UBS1, TYR1, POP7, PEX32, SSE2, NPL4, SEC66, SMY2, UMP1, YBR174C, SWD3, ECM31, EHT1, YBR178W, FZO1, DTR1,
RPS6B, YPC1, YBR184W, MBA1, PCH2, GDT1, NTC20, RPS9B, YBR190W, RPL21A, RIM2, MED8, AIM4, MSI1, PGI1, YBR197C, KTR4, BEM1, DER1, MCM7, COS111, LDH1, KTR3, YBR206W, FTH1,
DUR12, YBR209W, ERV15, AME1, NGR1, MET8, SDS24, HPC2, YBP1, ATG12, PYC2, YBR220C, PDB1, PCS60, TDP1, YBR224W, YBR225W, YBR226C, MCX1, SLX1, ROT2, OM14, SWC5, YBR232C, PBP2,
DAD3, ARC40, VHC1, ABD1, PRP5, AAG1, ERT1, THI2, VVS1, YBR242W, ALG7, GPX2, ISW1, RRT2, ENP1, HIS7, ARO4, SPO23, MRPS5, DUT1, SRB6, TRS20, MTC4, RCF3, RIB5,
POP4, SHG1, YBR259W, RGD1, TAE1, MIC12, SHM1, YPT10, TSC10, REI1, SLM6, SDH8, BIT2, EFM2, HSM3, UBX7, CHK1, RIF1, PPS1, YBR277C, DPB3, PAF1, SAF1, DUG2, MRPL27,
SSH1, YBR284W, HAB1, APE3, YBR287W, APM3, SNF5, BSD2, CTP1, YBR292C, VBA2, SUL1, PCA1, PHO89, MAL33, MAL31, MAL32, YBR300C, PAU24, COS2, YCL076W, GEX1, VBA3, YCL068C, HMLALPHA2,

Systematic name: YPL075W
Product: transcription regulator GCR1
